asparagine--oxo-acid transaminase
Rhea reaction RHEA:52528

Enzyme classification: EC 2.6.1.14, asparagine--oxo-acid transaminase
Equation: L-asparagine + 2-oxoglutarate = 2-oxosuccinamate + L-glutamate
Left side:
- L-asparagine [L-asparagine zwitterion]: CHEBI:58048; formula C4H8N2O3, charge 0; SMILES NC(=O)C[C@H]([NH3+])C(=O)[O-]
- 2-oxoglutarate [2-oxoglutarate(2−)]: CHEBI:16810; formula C5H4O5, charge -2; SMILES O=C([O-])CCC(=O)C(=O)[O-]
Right side:
- 2-oxosuccinamate: CHEBI:57735; formula C4H4NO4, charge -1; SMILES NC(=O)CC(=O)C(=O)[O-]
- L-glutamate [L-glutamate(1−)]: CHEBI:29985; formula C5H8NO4, charge -1; SMILES [NH3+][C@@H](CCC(=O)[O-])C(=O)[O-]
Reaction SMILES (left to right): NC(=O)C[C@H]([NH3+])C(=O)[O-].O=C([O-])CCC(=O)C(=O)[O-]>>NC(=O)CC(=O)C(=O)[O-].[NH3+][C@@H](CCC(=O)[O-])C(=O)[O-]
Status: approved, chemically balanced.
Gene Ontology function: GO:0047297 L-asparagine:oxo-acid transaminase activity
Specific form of: a 2-oxocarboxylate + L-asparagine = 2-oxosuccinamate + an L-alpha-amino acid (RHEA:19813)

Enzymes curated in Swiss-Prot (1 proteins, 1 organisms):
- Streptococcus mutans serotype c (strain ATCC 700610 / UA159): aspB, Asparagine--oxo-acid transaminase (Q8DTM1; experimental; PMID:22569339)

Literature: PMID:22569339
